UMP biosynthesis via salvage pathway in Desulfitobacterium hafniense (strain DSM 10664 / DCB-2)

Class: Pyrimidine metabolism

Sub-pathway: UMP from uracil
Step 1 of 1: Uracil phosphoribosyltransferase, gene upp (Dhaf_4825), UniProt B8FZ68, EC 2.4.2.9
  UMP + diphosphate = 5-phospho-alpha-D-ribose 1-diphosphate + uracil [RHEA:13017]
  Cofactors: Mg(2+)
  Regulation: Allosterically activated by GTP.
  Function: Catalyzes the conversion of uracil and 5-phospho-alpha-D-ribose 1-diphosphate (PRPP) to UMP and diphosphate.
  Evidence for the pathway: by sequence model
